Fadrozole
Oryzias latipes, Comparative Toxicogenomics Database, MeSH D017316

Fadrozole results in decreased activity of protein:
- CYP19A1 (PMID 14981786)
- CYP19A1B (PMID 16581536)

Fadrozole results in decreased expression of mRNA:
- CYP19A1B (PMID 16581536)

Interactions in context:
- Fadrozole inhibits the reaction [o,p'-DDT results in increased activity of CYP19A1B protein] (PMID 16581536)
